Chlormidazole
KEGG drug group DG00364

[Class]
  Antifungal
  DG01883  Imidazole antifungal

[Members]
  D02557  Chlormidazole (INN)
  D07676  Chlormidazole hydrochloride

[Comment]
  ATC code: D01AC04
